Pathway figure: The HMGCR pathway
Paper: Inhibition of HMG CoA reductase reveals an unexpected role for cholesterol during PGC migration in the mouse. Jiaxi Ding, et al. BMC Dev Biol. 2008;8:120-120. PMC2631600, F1
Possible Homo sapiens genes, matched automatically to the figure's text: HMGCR, SC5D, DHCR7

Caption: The HMGCR pathway. HMGCR is the rate-limiting enzyme that converts HMG-CoA into mevalonate. Mevalonate serves as a precursor for the synthesis of both cholesterol and isoprenoids. Enzymes inhibited in this study are indicated in red.
